Target: H2BC12
Organism: Homo sapiens
Identifier: O60814
Protein name: Histone H2B type 1-K

Regulation collected from pathway and interaction resources:
1. KAT8+MSL1+MSL2+MSL3 complex inhibits H2BC12 [SIGNOR; PMID 21726816]
2. SLBP (Histone RNA hairpin-binding protein) activates H2BC12 [SIGNOR; PMID 19155325]
3. STK4 (Serine/threonine-protein kinase 4) acts on H2BC12 [dbPTM; PMID 12757711]
4. Signalling regulators without a cited paper, each acts on H2BC12: AURKB [PhosphoSite]
5. AR (Androgen receptor) regulates transcription of H2BC12 [HTRIdb; PMID 20610535]
6. FOXP3 (Forkhead box protein P3) regulates transcription of H2BC12 [HTRIdb; PMID 20554955]
7. Phosphorylation at Ser15 by STK4 [dbPTM; PMID 12757711]
8. Monoubiquitination at Lys35 by MSL3 [SIGNOR; PMID 21726816]; MSL1 [SIGNOR; PMID 21726816]; MSL2 [SIGNOR; PMID 21726816]; KAT8 [SIGNOR; PMID 21726816]
9. Phosphorylation at Ser79 by AURKB [PhosphoSite]
10. Phosphorylation at Tyr84 by AURKB [PhosphoSite]
11. Binding partners, no direction known: HIRA [Lit-BM-17, MPPI; PMID 9710638]

Intercellular roles and location: ecm, intracellular